Pathway figure: Genetic organization of hok/sok of plasmid R1, a type TA module
Paper: Hypothesis: type I toxin–antitoxin genes enter the persistence field—a feedback mechanism explaining membrane homoeostasis. Kenn Gerdes. Philos Trans R Soc Lond B Biol Sci. 2016 Nov 5;371(1707):20160189. PMC5052752, F3

Caption: (a) Genetic organization of hok/sok of plasmid R1, a type TA module. sokT denotes the Sok-RNA target in hok mRNA (indicated by a small grey box). The mok reading frame (black filled box) is required for hok to be translated but the mok gene product itself has no known function. The hok reading frame is out of frame with that of mok and terminates just downstream of m. FL denotes the full-length, inactive hok mRNA; TR denotes the 3′-truncated, active hok mRNA that can either bind the antisense RNA or be translated. Sok-RNA is the 65 nt long antisense. The hokB/sokB locus of E. coli K-12 has all the regulatory elements present in hok/sok of R1. (b) hok mRNA folding pathway: (i) the nascent transcript contains the metastable hairpin that prevents Sok-RNA and ribosome binding during transcription; (ii) the full-length hok mRNA in which the fbi–tac elements base-pair to form the stable, inactive mRNA. The full-length mRNA functions as a reservoir from which the active truncated version of hok mRNA can be generated by 3′-end processing. tac denotes the translational activator sequence that sequentially base-pairs with three different sequence elements within hok mRNA: in the metastable hairpin, with the upstream complementary box (ucb) and with a fold-back inhibition (fbi) element. The ucb element is complementary to both tac and SD of mok; see text for a further explanation; (iii) truncated, active hok mRNA is generated by 3′ processing of the full-length mRNA. Removal of 40 nt at the 3′ end of FL hok mRNA disrupts the fbi–tac interaction and triggers refolding into the truncated, active version of the mRNA that can either bind the antisense or be translated. Everted bases indicated with dashes symbolize the U-turn loop structure present in the refolded hok mRNA, which functions as the initial recognition element for antisense RNA binding and thereby increases the recognition reaction approximately 10-fold []. SD, Shine and Dalgarno elements. (iv, v) The two fates of activated hok mRNA are that it can either bind the antisense (iv) or be translated (v).
